Regulator: NFKB (part 2 of 7)
Species: Homo sapiens
Database: CollecTRI2
Regulator class: DNA-binding transcription factor
Content: signed links from curated resources and from text mining of abstracts (ExTRI2); counts in brackets are statements of an increase or a decrease

Activated targets, continued:
- SERPINB2: ExTRI2, NTNU Curated (5 up, 0 down); PMID 19074642, 36497110, 10469140, 19822660, 29900066
- PACERR: ExTRI2; PMID 35136486, 31639408, 34658787, 33093650, 34410580
- PLA2G2A: ExTRI2, TRRUST, TFactS (2 up, 0 down); PMID 11899260, 19850938, 22831644
- MIR372: ExTRI2; PMID 28298306
- STK31: ExTRI2; PMID 25190507
- HTRA1: ExTRI2 (2 up, 0 down); PMID 23982886, 36903482
- KCTD15: ExTRI2; PMID 34521919
- HDC: ExTRI2 (2 up, 0 down); PMID 19103154
- MIR33A: ExTRI2; PMID 29653102
- NFATC4: ExTRI2; PMID 23518069
- LYZ: ExTRI2 (3 up, 0 down); PMID 22724024, 23355332
- CDH11: ExTRI2 (2 up, 0 down); PMID 30987656, 21798287
- CIITA: ExTRI2 (2 up, 0 down); PMID 21481937, 11675374, 21216962
- PI3: ExTRI2 (3 up, 0 down); PMID 11472979, 33762327
- CCND3: ExTRI2; PMID 19728335, 15561889, 23300567
- CYP24A1: ExTRI2 (5 up, 0 down); PMID 26567049, 36255661
- APP: ExTRI2 (36 up, 6 down); PMID 9361293, 20201822, 19422822, 10777610, 21738321, 22654105, 33958632, 12675907 and 29 more
- FGFBP1: ExTRI2 (3 up, 2 down); PMID 23104116, 28710602, 24938357
- PTPRO: ExTRI2 (2 up, 0 down); PMID 24128416, 25034527, 31448453
- ENG (endoglin): ExTRI2; PMID 30753095, 9845534
- TGFB2: ExTRI2 (2 up, 1 down); PMID 31217334, 31608440, 17039268
- PITX3: ExTRI2; PMID 21900559
- WDR35: ExTRI2 (4 up, 0 down); PMID 24466034
- ASB2 (ankyrin repeat and SOCS box containing 2): ExTRI2; PMID 34763718
- RAC1: ExTRI2 (6 up, 0 down); PMID 27109029, 34906547, 35965500, 26476350, 30347077
- RHOB (ras homolog family member B): ExTRI2 (2 up, 0 down); PMID 22227305, 22869204, 34557203
- OSCAR: ExTRI2; PMID 23817038
- BMP2: ExTRI2, TRRUST, GEREDB (51 up, 0 down); PMID 16835229, 19140318, 17884819, 12759356, 23928875, 15851600, 18942118, 26308798 and 24 more
- MACC1 (MET transcriptional regulator MACC1): ExTRI2 (2 up, 0 down); PMID 32670264
- STIM1: ExTRI2 (14 up, 1 down); PMID 25016017, 22110130, 29807219, 23846758, 22682960, 30453283, 28624623, 33713955 and 3 more
- CAPN6: ExTRI2; PMID 37243758
- VEGFB: ExTRI2; PMID 36184517
- MUC5B: ExTRI2, TRRUST, NTNU Curated (18 up, 1 down); PMID 20935193, 24885580, 32724493, 30857636, 26057585, 18091336, 36615255, 26010124 and 2 more
- CFI: ExTRI2, TRRUST (2 up, 0 down); PMID 10630630
- S100B: ExTRI2; PMID 28885620
- LOX: ExTRI2 (5 up, 3 down); PMID 17201169, 26646068, 28878297, 19583806, 32446381, 19926394
- HGF: ExTRI2 (8 up, 2 down); PMID 24569592, 29844123, 18937212, 33834669, 25906153, 16497877, 18234850, 11112425 and 4 more
- TRAPPC4: ExTRI2; PMID 24104608
- XIAP: ExTRI2, TRRUST, DoRothEA_A (105 up, 16 down); PMID 15041463, 15756023, 16157589, 18223231, 18566231, 18761050, 14739605, 16453001 and 173 more
- VCP: ExTRI2; PMID 26112410
- MECP2: ExTRI2 (2 up, 0 down); PMID 23123205
- PGF: ExTRI2, GEREDB (5 up, 0 down); PMID 16164411, 18258238, 26167115, 23872401, 21264946, 32878300
- ORM1: ExTRI2, TFactS (2 up, 0 down); PMID 25264156, 31930291
- ARHGEF26: ExTRI2; PMID 26764186
- TIMD4: ExTRI2 (2 up, 0 down); PMID 32020709
- CAV1: ExTRI2, GEREDB (13 up, 2 down); PMID 18077459, 37048092, 19308997, 12213581, 36935311, 30707892, 27289030, 36327673 and 4 more
- JUND (JunD proto-oncogene, AP-1 transcription factor subunit): ExTRI2 (2 up, 0 down); PMID 11526502, 15226448
- TNFAIP2: ExTRI2 (6 up, 0 down); PMID 23975427, 34339468, 30145807, 27130431, 16456005
- TFRC (transferrin receptor): ExTRI2 (3 up, 0 down); PMID 18519569, 9747720, 35625673, 27384479, 23764397
- BIRC5: ExTRI2, TRRUST, DoRothEA_A (18 up, 2 down); PMID 17553314, 14739605, 20126979, 21219576, 28139689, 24804677, 15880597, 15729715 and 18 more
- IL12B: ExTRI2, TRRUST, TFactS, CytReg, NTNU Curated, DoRothEA_A (94 up, 53 down); PMID 14688340, 18690006, 10657616, 15270850, 14976188, 9808189, 16166378, 12077291 and 98 more
- HOTAIR: ExTRI2 (2 up, 0 down); PMID 30353135, 30635945, 34887871, 31639408, 37967739, 33979709
- SLC25A6: ExTRI2; PMID 16930576
- SCNN1A: ExTRI2 (6 up, 1 down); PMID 12023897, 37095538, 31659629, 26385798, 37984305
- TAC1: ExTRI2, TFactS (6 up, 7 down); PMID 20100814, 17709376, 18316470, 17409218, 29694505, 18505813, 22906243, 20007404 and 1 more
- HSD3B2: ExTRI2; PMID 31992765
- TXNRD2: ExTRI2; PMID 33658823
- S100A4: ExTRI2 (4 up, 0 down); PMID 21629247, 26079064, 35805957, 23383075, 9030539
- TNFRSF21: ExTRI2 (4 up, 1 down); PMID 21501873, 28743875, 25730901, 11753679
- MIR140: ExTRI2; PMID 22273691, 37679986
- S100A8: ExTRI2 (5 up, 0 down); PMID 28771806, 19670424, 31885098, 33002420, 27786310, 18497950, 35805957, 30041677
- TERF1: ExTRI2; PMID 25890711
- TBXAS1: ExTRI2 (2 up, 0 down); PMID 24115277
- CRYZ: ExTRI2 (2 up, 0 down); PMID 15548947
- HTR1A: ExTRI2, TFactS (3 up, 0 down); PMID 20100814, 12770951, 14651944
- MIR3151: ExTRI2; PMID 24736457
- CCL15: ExTRI2, CytReg (7 up, 0 down); PMID 16364464, 15179048
- MX1 (MX dynamin like GTPase 1): ExTRI2 (5 up, 0 down); PMID 31520792, 22940568, 26906558, 32043302
- CXCL5: ExTRI2, HTRI, TRRUST, CytReg, DoRothEA_A (21 up, 1 down); PMID 11559712, 24337575, 32416730, 20811049, 21282514, 34237033, 31636124, 27737879 and 11 more
- S100A9: ExTRI2 (5 up, 0 down); PMID 19670424, 29795379, 28771806, 29764904, 17101129
- UPK1A: ExTRI2; PMID 35264742
- DCST1: ExTRI2; PMID 34414241
- IL3: ExTRI2 (3 up, 0 down); PMID 21831442, 12743571, 26004152
- IL10: ExTRI2, TRRUST, CytReg, GEREDB, NTNU Curated, DoRothEA_A (102 up, 32 down); PMID 19124729, 9310124, 19122653, 22070873, 18077329, 27324129, 16835236, 15465827 and 127 more
- DCN: ExTRI2 (5 up, 0 down); PMID 22414830, 12221085, 9089489
- GSR: ExTRI2; PMID 33658823
- MAPK15: ExTRI2; PMID 36425765
- ADORA3: ExTRI2, TRRUST (5 up, 0 down); PMID 17216675, 19426966, 19639290, 18636149
- HLA-C (major histocompatibility complex, class I, C): ExTRI2; PMID 11312255, 1901405, 25889792, 18511806
- KCNH2: ExTRI2 (3 up, 0 down); PMID 17311278, 25395240
- IL7: ExTRI2 (2 up, 0 down); PMID 31383742, 25550546, 24691500
- ANGPTL2: ExTRI2; PMID 31214838
- CHL1: ExTRI2; PMID 19672967
- SLC2A3: ExTRI2 (7 up, 1 down); PMID 18391940, 23851016, 25578782, 23552737, 27187079, 21703319, 37134043
- SAA2: ExTRI2, TRRUST, TFactS, GEREDB, DoRothEA_A (8 up, 0 down); PMID 8244997, 9570146, 18175929, 15812237, 20040578
- CDK4: ExTRI2, TRRUST, DoRothEA_A (14 up, 1 down); PMID 18425349, 24296733, 15699216, 36254600, 27668411, 34017419, 23559092, 28127258 and 5 more
- APOBEC3A: ExTRI2; PMID 34389714
- GRM3: ExTRI2; PMID 16764720
- TNC: ExTRI2, TRRUST, TFactS, NTNU Curated, DoRothEA_A (11 up, 2 down); PMID 20723226, 9154819, 25973315, 34564696, 18061975, 31889095, 32416730, 31881378 and 4 more
- BRD4: ExTRI2 (4 up, 1 down); PMID 35002741, 32527308, 30321559, 30300821, 29415456, 27793799
- PDGFA: ExTRI2, GEREDB (6 up, 0 down); PMID 14573617, 37756381, 10195928, 22217202
- CCL3 (C-C motif chemokine ligand 3): ExTRI2, TRRUST, TFactS, CytReg, DoRothEA_A (47 up, 3 down); PMID 16982926, 11342414, 17707233, 11716760, 23233369, 31260942, 15842806, 24989845 and 41 more
- IL6: ExTRI2, TRRUST, TFactS, GOA, SIGNOR, CytReg, GEREDB, NTNU Curated, DoRothEA_A (1499 up, 151 down); PMID 10329846, 10903137, 11327783, 11504280, 12058956, 12887736, 14532843, 15756023 and 1551 more
- SFTPA1 (surfactant protein A1): ExTRI2, TRRUST (14 up, 0 down); PMID 12040027, 15564781, 16581766, 23031213, 25406276, 18079322, 21474333
- FGB: ExTRI2 (3 up, 0 down); PMID 15530472, 17189875, 25265579
- ANGPT1: ExTRI2 (2 up, 0 down); PMID 15694363, 22508858
- KDR: ExTRI2, NTNU Curated (22 up, 4 down); PMID 10864920, 16899768, 10864919, 28793782, 23155052, 37964635, 22367785, 16872509 and 11 more
- NCAM1: ExTRI2, TRRUST, DoRothEA_A (5 up, 0 down); PMID 19091137, 12694399
- SLC25A27: ExTRI2, TRRUST, DoRothEA_A (5 up, 1 down); PMID 20385226, 22580300, 29315581, 23210978
- TNFRSF4: ExTRI2 (5 up, 0 down); PMID 20181891, 17641042, 10861060, 23374270, 24634496, 23791017
- SERPINE1: ExTRI2, TRRUST, NTNU Curated, DoRothEA_A (49 up, 10 down); PMID 11757833, 12675842, 15631825, 10839991, 28321011, 16879222, 24500480, 22993319 and 43 more
- SERPINB1: ExTRI2, TRRUST, DoRothEA_A (6 up, 0 down); PMID 10861849
- SLC2A6: ExTRI2; PMID 32512041
- SLC6A8: ExTRI2; PMID 33990217
- SMYD2: ExTRI2; PMID 29487338
- TRAF4: ExTRI2 (4 up, 0 down); PMID 12354113, 18947405
- VEGFD: ExTRI2, TRRUST, DoRothEA_A (6 up, 0 down); PMID 18941249, 18951870
- INHBE: ExTRI2 (2 up, 0 down); PMID 25432175
- CP: ExTRI2 (2 up, 0 down); PMID 20727382, 35663475
- TAL1: ExTRI2, TFactS; PMID 18495761
- WNT10B: ExTRI2 (3 up, 0 down); PMID 22451941, 19619491, 17213286, 27144394, 17334647
- IL13: ExTRI2 (21 up, 2 down); PMID 12208876, 12676792, 12743571, 23564227, 18931077, 17389581, 29489062, 15191916 and 18 more
- MIR155HG: ExTRI2 (6 up, 0 down); PMID 17173072, 28087411, 24059932, 24769202, 21515911, 12661002
- TMEM9B: ExTRI2; PMID 21740549
- IFNAR2: ExTRI2; PMID 37490192, 12221085
- MIRLET7A1: ExTRI2; PMID 24240124
- NFKBIZ: ExTRI2, TRRUST (26 up, 1 down); PMID 20220144, 12831461, 25876660, 30614571, 12565889, 30224457, 26711529, 15522867 and 20 more
- TNFRSF11B: ExTRI2, HTRI (17 up, 3 down); PMID 18226221, 10811631, 34358809, 17171649, 15013432, 19604388, 18000166, 25263088 and 8 more
- SLC7A1: ExTRI2; PMID 19485892
- CLDN3: ExTRI2; PMID 33439776
- RET: ExTRI2; PMID 27432185
- TRIP10: ExTRI2; PMID 15047827
- MCL1: ExTRI2, TRRUST, DoRothEA_A (33 up, 5 down); PMID 18223231, 18761050, 19303700, 30680482, 27401290, 20454508, 28687276, 29913235 and 37 more
- RASSF5: ExTRI2; PMID 32690868, 26986513
- CYP4B1: NTNU Curated; PMID 15048876
- ITGAV: ExTRI2 (9 up, 0 down); PMID 22094875, 23047866, 30486830, 20558745, 22042369, 27769864
- SND1: ExTRI2, TRRUST, DoRothEA_A (6 up, 0 down); PMID 20363924, 23160072, 26351803, 26323317
- ADAM12: ExTRI2 (7 up, 0 down); PMID 20688878, 20176000
- ADGRE5: ExTRI2 (2 up, 0 down); PMID 30622051
- PLXNB1: ExTRI2; PMID 37901456
- IL12A: ExTRI2, TRRUST, CytReg, DoRothEA_A (26 up, 1 down); PMID 18690006, 19164128, 15871905, 11602633, 17982049, 17579043, 14568984, 20876114 and 9 more
- NOTCH1: ExTRI2 (13 up, 2 down); PMID 24970818, 36593298, 28747631, 20814569, 37821650, 32489699, 23160004, 11279141 and 5 more
- TAP2: ExTRI2, TRRUST; PMID 18694960, 27650182
- NOX1: ExTRI2 (15 up, 1 down); PMID 20457132, 23071493, 33757467, 28363602, 18817866, 14978110, 30009828, 23731528 and 4 more
- DLGAP5: ExTRI2; PMID 21549688
- ATP6AP2: ExTRI2 (4 up, 0 down); PMID 29021196, 23734002
- INPPL1: ExTRI2 (3 up, 0 down); PMID 24924631
- HRAS (HRas proto-oncogene, GTPase): ExTRI2; PMID 1598201, 8406494, 29858072
- SIPA1L1: ExTRI2; PMID 24133254
- HSPA9: ExTRI2 (2 up, 0 down); PMID 20375080, 22706169
- ORAI1: ExTRI2 (19 up, 0 down); PMID 23846758, 30453283, 22110130, 29807219, 22031864, 22682960, 25849886, 30504710 and 5 more
- JAG1 (jagged canonical Notch ligand 1): ExTRI2, TFactS, GEREDB (19 up, 0 down); PMID 10329626, 19393188, 23934482, 34162749, 35589941, 19816565, 18337563, 34187905 and 6 more
- RNF126: ExTRI2; PMID 36563124
- HSH2D: ExTRI2; PMID 16547253
- COL18A1: ExTRI2 (3 up, 0 down); PMID 25902165
- TRIM60: ExTRI2; PMID 21205214
- CTRL (chymotrypsin like): ExTRI2; PMID 12915888
- IFNA1: ExTRI2, TRRUST, DoRothEA_A (39 up, 1 down); PMID 8035474, 15331713, 22013119, 23431999, 21040977, 24895433, 28376501, 37090696 and 27 more
- RGS16: ExTRI2; PMID 11279141
- RHOG: ExTRI2 (2 up, 0 down); PMID 31148579
- FOXD1: ExTRI2; PMID 30792394
- HAS2: ExTRI2 (8 up, 0 down); PMID 31932306, 33841016, 35580697, 32416730, 31273816, 11318944, 17307735, 25183006 and 2 more
- S100A7A: ExTRI2; PMID 36982421
- SLC23A2: ExTRI2 (5 up, 6 down); PMID 17643393, 22041898, 37246402, 37276798, 30285481, 19254685, 34285658, 19232538
- NOS1: ExTRI2, TRRUST, GOA, DoRothEA_A (15 up, 0 down); PMID 17081374, 23811396, 17250678, 17082483, 18508038, 33722737, 32823226, 29858554 and 2 more
- CTH: ExTRI2 (8 up, 1 down); PMID 29044685, 26631093, 31984539, 24866963, 23872072, 23877364
- MIR99A: ExTRI2 (2 up, 0 down); PMID 27403035
- CMPK1: ExTRI2; PMID 23161002
- CD34: ExTRI2; PMID 21076069
- PCSK9: ExTRI2 (2 up, 1 down); PMID 31593224, 33760160, 26092101, 25490141, 35930089
- MIR26B: ExTRI2; PMID 26371058
- BAG4: ExTRI2; PMID 11225847, 19843862
- ITGAL: ExTRI2; PMID 11781564, 34191232
- THBS1 (thrombospondin 1): ExTRI2 (4 up, 2 down); PMID 25501558, 23933487, 25313537, 19414528, 25963668, 22223149, 33414684
- IRAK4: ExTRI2; PMID 21644032, 35634951
- TARDBP: ExTRI2; PMID 35713704
- COL7A1: ExTRI2, TRRUST; PMID 10086338
- KCNT2: ExTRI2 (5 up, 0 down); PMID 26100633
- TBX21: ExTRI2, TRRUST, DoRothEA_A (7 up, 1 down); PMID 17407192, 27324129
- CEBPA: ExTRI2, TFactS (3 up, 1 down); PMID 21346255, 19027873, 32664684, 34658787, 31837323, 36463340, 12736252, 33093650 and 1 more
- FSHR (follicle stimulating hormone receptor): ExTRI2 (2 up, 0 down); PMID 31102283, 34971586
- CDH5: ExTRI2 (4 up, 3 down); PMID 31396656, 38003272, 32426871, 21629247, 34922602, 29390073
- IL11: ExTRI2 (4 up, 0 down); PMID 31299894, 27216153, 35692861, 18093851, 19913506, 12034042, 16143135, 33349663 and 2 more
- MPO: ExTRI2 (3 up, 1 down); PMID 33658823, 29361881, 12064806, 24276753, 31444274
- B4GALNT1: ExTRI2; PMID 36402996
- CTPS1: ExTRI2; PMID 34281398
- OPTN: ExTRI2, TRRUST, DoRothEA_A (10 up, 0 down); PMID 19340308, 23811275, 18485006
- USP46: ExTRI2; PMID 35150316
- DDIT4: ExTRI2 (2 up, 0 down); PMID 25359525, 34730176, 26296313, 17039268
- SLC1A2: ExTRI2, NTNU Curated (16 up, 7 down); PMID 22645130, 23955341, 15660126, 21697367, 16573655, 18381653, 24277080, 31582965 and 13 more
- PTGS2: ExTRI2, TRRUST, TFactS, GEREDB, NTNU Curated, Pavlidis2021, DoRothEA_A (1371 up, 91 down); PMID 10827178, 12471036, 15368354, 15387324, 15547942, 15555528, 15997464, 16624933 and 1345 more
- SLC48A1: ExTRI2; PMID 30003828
- SNAP23: ExTRI2; PMID 37086961
- SLC13A2: ExTRI2; PMID 22465384
- SPHK1: ExTRI2; PMID 37533407, 31985036
- TRIM37: ExTRI2 (3 up, 0 down); PMID 32916597, 24357726, 35950370
- GLI2: ExTRI2; PMID 30001532
- TAC4: ExTRI2; PMID 19081134
- NUAK2: ExTRI2; PMID 15345718
- EGR1: ExTRI2, TRRUST, TFactS, DoRothEA_A (18 up, 5 down); PMID 21983014, 19276347, 17967787, 28881635, 31489800, 25553923, 10399797, 15616591 and 9 more
- SSTR2: ExTRI2; PMID 33402692
- AGTR1 (angiotensin II receptor type 1): ExTRI2 (16 up, 0 down); PMID 30537127, 24244341, 37917764, 11034947, 27208880, 25198883, 36327673, 24336063 and 3 more
- HOXC4: ExTRI2 (4 up, 0 down); PMID 23178148
- MT1M: ExTRI2; PMID 15638028
- TCN2: ExTRI2; PMID 16545917
- B2M: ExTRI2, TRRUST, TFactS, SIGNOR, GEREDB, DoRothEA_A (8 up, 0 down); PMID 12480693, 2196446, 15185841
- YY1: ExTRI2, TRRUST, TFactS, NTNU Curated (17 up, 5 down); PMID 16784892, 17438126, 21169469, 23246440, 26292095, 23874387, 24469401, 34061447 and 14 more
- SDC1 (syndecan 1): ExTRI2, TRRUST (4 up, 1 down); PMID 16132527, 35033585, 35964630, 22064654, 37614234
- CELF2: ExTRI2; PMID 25870297
- MIR301A: ExTRI2 (2 up, 0 down); PMID 24035358, 26384137, 21113131
- CR2: ExTRI2, HTRI, TRRUST, Pavlidis2021, DoRothEA_A; PMID 12444129, 17513763, 17140663
- CARD11: ExTRI2; PMID 26546572, 29891112, 22397314, 28115366, 30071522, 36446869
- CD69: ExTRI2, TRRUST, TFactS, DoRothEA_A (24 up, 1 down); PMID 10480634, 21990950, 23546309, 29663362, 23285252, 21777379, 9580241, 21177920 and 6 more
- MIR148A: ExTRI2 (2 up, 0 down); PMID 25971746
- AGT: ExTRI2, HTRI, TRRUST, NTNU Curated, DoRothEA_A (21 up, 0 down); PMID 10628750, 8613256, 8833654, 16037294, 23407882, 21282554, 19193728, 2174352 and 10 more
- TAP1: ExTRI2, TRRUST (3 up, 0 down); PMID 18694960, 27650182, 7699330
- BTG2: ExTRI2, TRRUST, NTNU Curated (5 up, 1 down); PMID 17363596, 23876794, 31489800, 15378000, 29191014, 28251885, 24981574, 34217312 and 1 more
- SLC7A11: ExTRI2 (5 up, 1 down); PMID 34987700, 37765018, 38056575, 11136724, 36829052, 32194376
- MAP2K4 (mitogen-activated protein kinase kinase 4): ExTRI2; PMID 23554896
- PDLIM2: ExTRI2; PMID 34713769
- SCN11A: ExTRI2; PMID 36232927
- ABCC8: ExTRI2 (2 up, 0 down); PMID 37848729, 29617457
- DNMT1: ExTRI2, NTNU Curated (13 up, 0 down); PMID 24025864, 23457487, 26848521, 25378232, 25015109, 28318634, 27259275, 18083845 and 4 more
- S100P: ExTRI2 (2 up, 0 down); PMID 27784747
- BAX: ExTRI2, TRRUST, DoRothEA_A (40 up, 32 down); PMID 18158998, 20056115, 12065643, 11928223, 23334076, 35529858, 34434269, 11420692 and 81 more
- AQP1: ExTRI2 (4 up, 1 down); PMID 35458572, 24028651, 29301341
- PDCD10: ExTRI2; PMID 20854465
- SNCA: ExTRI2 (4 up, 2 down); PMID 30071596, 37199240, 28769786, 34508096, 34454938, 21417633
- CCND2: ExTRI2, TRRUST, DoRothEA_A (21 up, 0 down); PMID 21790895, 18504428, 22859062, 14978074, 11313274, 21637860, 28127258, 11314046 and 8 more
- TCF12: ExTRI2 (2 up, 0 down); PMID 23386606
- NFIA: ExTRI2; PMID 27994064
- PNCK (pregnancy up-regulated nonubiquitous CaM kinase): ExTRI2; PMID 35535310
- MMRN1: ExTRI2; PMID 34152691
- CDK6: ExTRI2, TRRUST, DoRothEA_A (8 up, 2 down); PMID 18504428, 36254600, 15176996, 32645343, 28127258
- ADM: ExTRI2; PMID 16533170
- NTN1: ExTRI2 (11 up, 0 down); PMID 18692059, 20305387, 25824964, 19721007, 26393880, 33282228
- CLEC4E: ExTRI2 (6 up, 0 down); PMID 28017324, 21282371, 25202022
- TAGLN2: ExTRI2; PMID 28821818
- AGPS: ExTRI2; PMID 29805677
- TWIST2 (twist family bHLH transcription factor 2): ExTRI2; PMID 28270406
- GRIA1: ExTRI2 (2 up, 0 down); PMID 12460558
- CEBPB: ExTRI2 (4 up, 2 down); PMID 26794446, 12736252, 22134901, 29323736, 20979051, 33299340, 25264740
- NEU1: ExTRI2; PMID 32686743
- PRR13: ExTRI2; PMID 30478740
- BRD2: ExTRI2; PMID 30300821
- GPR68: ExTRI2 (3 up, 0 down); PMID 25856770, 28174749
- RIPK3: ExTRI2 (2 up, 0 down); PMID 34498705, 37449717, 34153072
- IL2RG: ExTRI2 (3 up, 0 down); PMID 37904191, 15470063
- PLCG2: ExTRI2; PMID 12466973, 32646046
- PLA2G4C: NTNU Curated; PMID 22082005
- SLC25A1: ExTRI2 (2 up, 0 down); PMID 34831186, 34122722
- GADD45B: ExTRI2, TFactS, NTNU Curated (21 up, 3 down); PMID 12162804, 26441517, 15797874, 21796632, 23329662, 16167336, 18576389, 15642734 and 21 more
- CPNE7: ExTRI2; PMID 34650058
- ANG: ExTRI2 (5 up, 0 down); PMID 22396537, 35955934, 18310225, 23843609, 31308149
- ATF3: ExTRI2, TRRUST, DoRothEA_A (2 up, 1 down); PMID 24100018, 29476964, 15199129, 23896517, 33299340
- CCL19: ExTRI2, TRRUST, CytReg, GEREDB, DoRothEA_A (26 up, 0 down); PMID 20953353, 17182562, 12820969, 25656506, 15470505, 19655301, 19502791, 31523027 and 4 more
- BSG: ExTRI2 (15 up, 0 down); PMID 29154780, 20451562, 16002723, 22140092, 20810913, 34440867, 21327328, 28261097 and 3 more
- IER3: ExTRI2, HTRI, TRRUST, TFactS, SIGNOR, DoRothEA_A (14 up, 1 down); PMID 12360408, 9703517, 11244505, 12586626, 27063893, 11934837, 14592999, 12356731 and 8 more
- SULT1E1: ExTRI2 (2 up, 0 down); PMID 26259151, 32158360
- MIR375: ExTRI2 (4 up, 1 down); PMID 29516639, 28119452, 29529473, 31164956
- LTB: ExTRI2, TFactS, CytReg (5 up, 0 down); PMID 8786306, 22742857, 15034048, 19003818, 22354988, 15910501, 15035852, 22921830
- CTSL: ExTRI2; PMID 25629551, 16928772, 26876299
- IL1R1: ExTRI2 (5 up, 0 down); PMID 21787753, 27526865, 19243600, 35262949, 20651334, 31864925, 21734245
- GBP2: ExTRI2; PMID 12221085
- WNK2: ExTRI2; PMID 35272484
- CLDN2: ExTRI2 (7 up, 1 down); PMID 28057758, 30289450, 29597147, 28608828, 28073341
- CD46: ExTRI2 (4 up, 0 down); PMID 22293503, 14512080, 23647513
- SUCLG1 (succinate-CoA ligase GDP/ADP-forming subunit alpha): ExTRI2; PMID 15640523
- PLD1: ExTRI2 (16 up, 0 down); PMID 20625243, 22890316, 20188462, 21867678, 23689131, 24103753, 18084005, 20473892
- HSD17B4: ExTRI2 (4 up, 0 down); PMID 25448063
- UST (uronyl 2-sulfotransferase): ExTRI2; PMID 22135748
- CCL27: ExTRI2, GEREDB (11 up, 0 down); PMID 15577845, 16978841, 15598438, 21993219, 16433680, 17581202, 16275389, 20883179
- LDHA: ExTRI2; PMID 30528714, 32647171
- THOC1: ExTRI2; PMID 36330949, 22952718
- NRP2 (neuropilin 2): ExTRI2 (2 up, 0 down); PMID 29671604, 37946610
- PLK1: ExTRI2, NTNU Curated (10 up, 2 down); PMID 21610149, 30642632, 23615397, 26292025, 17452529
- CDC40: ExTRI2 (2 up, 0 down); PMID 27349221
- TBK1: ExTRI2 (4 up, 0 down); PMID 19958770, 24368730, 34350600, 23396211
- BHLHE40: NTNU Curated; PMID 22967044
- STAT2: ExTRI2 (2 up, 0 down); PMID 18981150
- IFI27 (interferon alpha inducible protein 27): ExTRI2 (4 up, 3 down); PMID 36232317, 22856547, 36283853, 17565690
- MYLK3: ExTRI2 (9 up, 1 down); PMID 31354386, 37815169, 19131801, 25333338, 34251297, 22228679, 18390750, 33759516 and 3 more
- TMEM52B: ExTRI2; PMID 30987656
- SLC7A5: ExTRI2 (7 up, 0 down); PMID 32867828, 17023546, 24038088, 36209111
- FGF8: ExTRI2, TRRUST, DoRothEA_A (4 up, 0 down); PMID 16683270
- FSCN1: ExTRI2 (28 up, 0 down); PMID 24527098, 26362504, 21937440, 25213863, 35158803, 21300980, 3112660, 31239273 and 5 more
- ACSL3: ExTRI2; PMID 37920878
- MAGT1: ExTRI2; PMID 31743516, 22275359
- HMOX1: ExTRI2, TRRUST, TFactS, NTNU Curated, DoRothEA_A (96 up, 22 down); PMID 8016102, 19752329, 22488045, 20430013, 27185786, 16181106, 10731581, 25605059 and 89 more
- LEP: ExTRI2 (10 up, 0 down); PMID 32698160, 29405970, 29018059, 22527934, 19023096, 29806975
- ATF6: ExTRI2; PMID 34971586
- ISYNA1: ExTRI2 (73 up, 6 down); PMID 17201169, 24223729, 17261270, 30268890, 22653339, 18164123, 12793014, 30353135 and 85 more
- IL18: ExTRI2, TRRUST, CytReg, DoRothEA_A (46 up, 1 down); PMID 15963597, 17399992, 10227974, 30586414, 27082857, 12684057, 33790996, 20630610 and 31 more
- AGER (advanced glycosylation end-product specific receptor): ExTRI2, TRRUST, DoRothEA_A (42 up, 0 down); PMID 18622638, 19616578, 31629469, 21126167, 25832424, 26768594, 15893388, 15878629 and 27 more
- MPST: ExTRI2; PMID 28877979
- ICAM1: ExTRI2, HTRI, TRRUST, TFactS, NTNU Curated, DoRothEA_A (811 up, 23 down); PMID 9188493, 7957928, 10926553, 19351910, 16455661, 10738944, 10092659, 10946302 and 736 more
- GAS7: ExTRI2 (2 up, 0 down); PMID 28895026
- ENO2: ExTRI2; PMID 37935328
- NFKBIA: ExTRI2, TRRUST, IntAct, DoRothEA_A (125 up, 45 down); PMID 12885753, 11744993, 10454561, 15499023, 17876798, 17709515, 25759022, 20696914 and 198 more
- SCARB1: ExTRI2 (3 up, 1 down); PMID 12010990, 19268942, 25064633
- OR5B21: ExTRI2; PMID 34917897
- SYTL4: ExTRI2 (2 up, 0 down); PMID 31930596
- SERPINA1: ExTRI2 (2 up, 0 down); PMID 7493948
- CFB: ExTRI2, TFactS (7 up, 0 down); PMID 2174104, 26984954, 19273909, 29759145, 20413727, 22526919, 26889043
- IFNB1: ExTRI2, TRRUST, TFactS, CytReg, DoRothEA_A (160 up, 44 down); PMID 10074115, 12077266, 17496231, 15955070, 16125763, 17079305, 22547704, 20048166 and 151 more
- PGLYRP1: ExTRI2 (3 up, 0 down); PMID 18035491, 15839897
- FSTL1: ExTRI2 (2 up, 0 down); PMID 19109154, 23989979
- TMPRSS4: ExTRI2; PMID 29750426
- DMP1 (dentin matrix acidic phosphoprotein 1): ExTRI2, NTNU Curated (3 up, 5 down); PMID 17546045, 26902421, 21062982, 35726215
- SRD5A2: ExTRI2 (2 up, 0 down); PMID 27197599, 25700986
- MIR100: ExTRI2; PMID 33915898
- PTPN11: ExTRI2 (4 up, 0 down); PMID 28460481, 28729690, 36766855
- HSPA2: ExTRI2; PMID 20643136
- PMP22: ExTRI2; PMID 32174796
- APOC3: ExTRI2, TFactS (3 up, 3 down); PMID 16771709, 8036173, 11229886, 31912930, 37902017
- PTK2B: ExTRI2; PMID 21343351
- IL15: ExTRI2, TFactS, CytReg (35 up, 2 down); PMID 10906187, 21343618, 20119859, 17158609, 9601937, 22653339, 15982733, 25907558 and 18 more
- SENP2: ExTRI2 (2 up, 0 down); PMID 21777808
- S1PR1: ExTRI2 (3 up, 0 down); PMID 23273921, 24210073, 30304001, 35173110
- VASP: ExTRI2 (4 up, 0 down); PMID 32860808, 19690214, 22718247
- IL18BP: ExTRI2; PMID 20131228
- LGALS8: ExTRI2; PMID 30597146
- NGF (nerve growth factor): ExTRI2 (19 up, 2 down); PMID 16549052, 9453564, 29844123, 25296021, 30260705, 20391021, 26668319, 30721702 and 7 more
- TG: ExTRI2 (2 up, 0 down); PMID 30186235, 29407436
- MUC16: ExTRI2 (5 up, 0 down); PMID 26918940, 33456530, 33056994
- CYCS: ExTRI2 (2 up, 0 down); PMID 28276104, 15326191, 30765600, 27084536
- TNF: ExTRI2, TRRUST, TFactS, IntAct, CytReg, GEREDB, NTNU Curated, DoRothEA_A (1263 up, 95 down); PMID 10079106, 10748079, 11749970, 12058956, 12686724, 15013838, 16707469, 16916598 and 1381 more
- SDC4 (syndecan 4): ExTRI2, NTNU Curated (9 up, 0 down); PMID 23576453, 21949132, 16319082, 29101181, 10329676, 18544535
- SCGB1A1: ExTRI2; PMID 12794158
- PIK3CD: ExTRI2 (3 up, 0 down); PMID 34357463, 15501956, 36672142, 27182285
- FASLG: ExTRI2, TRRUST, TFactS, DoRothEA_A (89 up, 2 down); PMID 12655294, 16770006, 10671224, 14563113, 15160330, 30003828, 10508269, 20203265 and 61 more
- MMP21: ExTRI2; PMID 37923722
- TP53: ExTRI2, TRRUST, TFactS, NTNU Curated, DoRothEA_A (84 up, 29 down); PMID 10348347, 11032029, 15155458, 22777360, 12145335, 8698809, 12091386, 21239614 and 90 more
- PFKFB3: ExTRI2; PMID 30785217, 34804360
- CCRL2: ExTRI2; PMID 22696441
- DTX1: ExTRI2; PMID 21983543
- PRKCA: ExTRI2 (3 up, 0 down); PMID 30450849, 15914563, 25520937, 24730061, 22214923
- TNPO1: ExTRI2; PMID 15064234
- USP38: ExTRI2; PMID 37953295
- TERF2IP: ExTRI2; PMID 20622870
- TGFB1 (transforming growth factor beta 1): ExTRI2, TRRUST, CytReg, NTNU Curated (92 up, 12 down); PMID 16365456, 23195252, 28148567, 15051419, 31391207, 15925386, 23266891, 29253845 and 89 more
